Organism: Citrobacter rodentium

Sub-pathway: glutathione from L-cysteine and L-glutamate
Step 2 of 2: Glutathione synthetase, gene gshB, UniProt A0A482PU20, EC 6.3.2.3
  gamma-L-glutamyl-L-cysteine + glycine + ATP = glutathione + ADP + phosphate + H(+) [RHEA:13557] PMID:31974499
  Cofactors: Mg(2+), Mn(2+)
  Evidence for the pathway: by sequence model

Pathway: glutathione biosynthesis (sulfur metabolism) in Citrobacter rodentium.
